Possible Homo sapiens genes, matched automatically to the figure's text: BDNF, EGFR, STAT3

Caption: Summarized molecular pathway of BDNF/TrkB's oncogenic role. Four signaling pathways are discussed in the present review: i) Phosphorylation of STAT3 activates the PI3K/Akt signaling pathway, which will then amplify H1F1a to positively control TrkB expression, stimulate mTORC1 for the expression of pro-survival proteins and reduce Bim, but increase FAIM2 in order to inhibit apoptosis or anoikis; ii) Ras-Raf-MEK-ERK signaling is activated in order to promote the survival, proliferation and migration of cancer cells; iii) activated expression of PLC-γ causes the release of calcium ions from intracellular compartments and the generation of diacylglycerol. Diacylglycerol activates PKC, which exerts oncogenic effects; and iv) Transactivation of EGFR by BDNF/TrkB can also regulate cancer by activating the above 3 signaling pathways. An upwards pointing arrow after each signal protein indicates upregulation of expression level while a downwards facing arrow represents decreased expression. BDNF, brain-derived neurotrophic factor; Trk, tropomyosin receptor kinase; STAT3, signal transducer and activator of transcription 3; PI3K, phosphoinositide 3-kinase; PLC-γ, phospholipase-C-γ, mitogen-activated protein kinase. PKC, protein kinase C; H1F1a, hypoxia-inducible factor 1α; FAIM2, Fas apoptotic inhibitory molecule 2; MEK, mitogen activated protein kinase kinase; ERK, extracellular signal-regulated kinases.
Paper: Targeting the BDNF/TrkB pathway for the treatment of tumors. Lingbin Meng, et al. Oncol Lett. 2019 Feb;17(2):2031-2039. PMC6341806, Figure 2
Pathway figure: Summarized molecular pathway of BDNF/TrkB's oncogenic role
